Organism: Burkholderia pseudomallei (strain 1710b)

Sub-pathway: AMP from IMP
Step 1 of 2: Adenylosuccinate synthetase, gene purA (BURPS1710b_2344), UniProt Q3JRR4, EC 6.3.4.4
  IMP + L-aspartate + GTP = N(6)-(1,2-dicarboxyethyl)-AMP + GDP + phosphate + 2 H(+) [RHEA:15753]
  Cofactors: Mg(2+)
  Location: Cytoplasm
  Function: Plays an important role in the de novo pathway of purine nucleotide biosynthesis. Catalyzes the first committed step in the biosynthesis of AMP from IMP.
  Evidence for the pathway: by sequence model

Pathway: AMP biosynthesis via de novo pathway (purine metabolism) in Burkholderia pseudomallei (strain 1710b).
